# hsa-miR-630
Organism: Homo sapiens
Identifier: MIMAT0003299

Regulation collected from pathway and interaction resources:
CREB1 (Cyclic AMP-responsive element-binding protein 1) induces transcription of hsa-miR-630 [TransmiR; PMID 26263387]
JUN (Transcription factor Jun) represses transcription of hsa-miR-630 [TransmiR; PMID 26993767]
SP1 (Transcription factor Sp1) represses transcription of hsa-miR-630 [TransmiR; PMID 26993767]
TP63 (Tumor protein 63) regulates transcription of hsa-miR-630 [TransmiR; PMID 22356768]